Compound: 2-Methylpropanoyl phosphate
KEGG compound C03754
Also called: 2-Methylpropionyl phosphate

[Properties]
- Formula: C4H9O5P
- Exact mass: 168.0188
- Mol weight: 168.08

[Reactions]
- ATP + 2-Methylpropanoate <=> ADP + 2-Methylpropanoyl phosphate (R04002, EC 2.7.2.14)

[Cross-references]
- PubChem: 6513
- NIKKAJI: J2.747.858A
